antimonite
Homo sapiens, Comparative Toxicogenomics Database, MeSH C061374

Antimonite results in increased expression of mRNA:
- MMP7, PPARD (PMID 17400267)

Antimonite results in decreased expression of mRNA:
- BMP4 (PMID 17400267)

Antimonite results in increased expression of protein:
- EGFR (PMID 17400267)

Interactions in context:
- [Antimony Potassium Tartrate results in increased abundance of antimonite] which results in increased expression of ABCC2 mRNA (PMID 32076005)
- [Antimony Potassium Tartrate results in increased abundance of antimonite] which results in increased expression of ABCC3 mRNA (PMID 32076005)
- [Antimony Potassium Tartrate results in increased abundance of antimonite] which results in increased expression of AKR1B10 mRNA (PMID 32076005)
- [Antimony Potassium Tartrate results in increased abundance of antimonite] which results in increased expression of AKR1C3 mRNA (PMID 32076005)
- [Antimony Potassium Tartrate results in increased abundance of antimonite] which results in increased expression of ALDH3A2 mRNA (PMID 32076005)
- [Antimony Potassium Tartrate results in increased abundance of antimonite] which results in decreased expression of ALDH3B2 mRNA (PMID 32076005)
- [Antimony Potassium Tartrate results in increased abundance of antimonite] which results in decreased expression of BARX2 mRNA (PMID 32076005)
- RTKI cpd inhibits the reaction [antimonite results in decreased expression of BMP4 mRNA] (PMID 17400267)
- [Antimony Potassium Tartrate results in increased abundance of antimonite] which results in decreased expression of BTF3 mRNA (PMID 32076005)
- [Antimony Potassium Tartrate results in increased abundance of antimonite] which results in decreased expression of BTG2 mRNA (PMID 32076005)
- [Antimony Potassium Tartrate results in increased abundance of antimonite] which results in increased expression of CALR mRNA (PMID 32076005)
- [Antimony Potassium Tartrate results in increased abundance of antimonite] which results in increased expression of CBR1 mRNA (PMID 32076005)
- [Antimony Potassium Tartrate results in increased abundance of antimonite] which results in decreased expression of CDKN2B mRNA (PMID 32076005)
- [Antimony Potassium Tartrate results in increased abundance of antimonite] which results in decreased expression of CEBPA mRNA (PMID 32076005)
- [Antimony Potassium Tartrate results in increased abundance of antimonite] which results in increased expression of CNBP mRNA (PMID 32076005)
- [Antimony Potassium Tartrate results in increased abundance of antimonite] which results in decreased expression of CYP1B1 mRNA (PMID 32076005)
- [Antimony Potassium Tartrate results in increased abundance of antimonite] which results in decreased expression of DHRS9 mRNA (PMID 32076005)
- [Antimony Potassium Tartrate results in increased abundance of antimonite] which results in decreased expression of DNAJB1 mRNA (PMID 32076005)
- [Antimony Potassium Tartrate results in increased abundance of antimonite] which results in increased expression of DNAJB4 mRNA (PMID 32076005)
- [Antimony Potassium Tartrate results in increased abundance of antimonite] which results in decreased expression of DSC1 mRNA (PMID 32076005)
- U 0126 inhibits the reaction [[Antimony Potassium Tartrate results in increased abundance of antimonite] which results in decreased expression of DSC1 mRNA] (PMID 32076005)
- 2-tert-butyl-9-fluoro-3,6-dihydro-7H-benz(h)imidazo(4,5-f)isoquinoline-7-one promotes the reaction [[Antimony Potassium Tartrate results in increased abundance of antimonite] which results in decreased expression of DSG1 mRNA] (PMID 32076005)
- [Antimony Potassium Tartrate results in increased abundance of antimonite] which results in decreased expression of DSG1 mRNA (PMID 32076005)
- Hydrocortisone inhibits the reaction [[Antimony Potassium Tartrate results in increased abundance of antimonite] which results in decreased expression of DSG1 mRNA] (PMID 32076005)
- U 0126 inhibits the reaction [[Antimony Potassium Tartrate results in increased abundance of antimonite] which results in decreased expression of DSG1 mRNA] (PMID 32076005)
- [Antimony Potassium Tartrate results in increased abundance of antimonite] which results in decreased expression of EGR3 mRNA (PMID 32076005)
- [Antimony Potassium Tartrate results in increased abundance of antimonite] which results in decreased expression of EHF mRNA (PMID 32076005)
- [Antimony Potassium Tartrate results in increased abundance of antimonite] which results in decreased expression of ELF3 mRNA (PMID 32076005)
- [Antimony Potassium Tartrate results in increased abundance of antimonite] which results in decreased expression of EPHA1 protein (PMID 32076005)
- [Antimony Potassium Tartrate results in increased abundance of antimonite] which results in decreased expression of EPHA2 protein (PMID 32076005)
- [Antimony Potassium Tartrate results in increased abundance of antimonite] which results in increased expression of EPHX1 mRNA (PMID 32076005)
- [Antimony Potassium Tartrate results in increased abundance of antimonite] which results in decreased expression of FGFR3 mRNA (PMID 32076005)
- 2-tert-butyl-9-fluoro-3,6-dihydro-7H-benz(h)imidazo(4,5-f)isoquinoline-7-one promotes the reaction [[Antimony Potassium Tartrate results in increased abundance of antimonite] which results in decreased expression of FLG mRNA] (PMID 32076005)
- [Antimony Potassium Tartrate results in increased abundance of antimonite] which results in decreased expression of FLG mRNA (PMID 32076005)
- Hydrocortisone inhibits the reaction [[Antimony Potassium Tartrate results in increased abundance of antimonite] which results in decreased expression of FLG mRNA] (PMID 32076005)
- U 0126 inhibits the reaction [[Antimony Potassium Tartrate results in increased abundance of antimonite] which results in decreased expression of FLG mRNA] (PMID 32076005)
- [Antimony Potassium Tartrate results in increased abundance of antimonite] which results in decreased expression of FOS mRNA (PMID 32076005)
- [Antimony Potassium Tartrate results in increased abundance of antimonite] which results in decreased expression of FOXQ1 mRNA (PMID 32076005)
- [Antimony Potassium Tartrate results in increased abundance of antimonite] which results in increased expression of FTH1 mRNA (PMID 32076005)
- [Antimony Potassium Tartrate results in increased abundance of antimonite] which results in increased expression of FTL mRNA (PMID 32076005)
- [Antimony Potassium Tartrate results in increased abundance of antimonite] which results in increased expression of GCLC mRNA (PMID 32076005)
- [Antimony Potassium Tartrate results in increased abundance of antimonite] which results in increased expression of GCLM mRNA (PMID 32076005)
- [Antimony Potassium Tartrate results in increased abundance of antimonite] which results in increased expression of GGT1 mRNA (PMID 32076005)
- [Antimony Potassium Tartrate results in increased abundance of antimonite] which results in increased expression of GLRX mRNA (PMID 32076005)
- [Antimony Potassium Tartrate results in increased abundance of antimonite] which results in increased expression of GPX2 mRNA (PMID 32076005)
- [Antimony Potassium Tartrate results in increased abundance of antimonite] which results in decreased expression of GRHL1 mRNA (PMID 32076005)
- [Antimony Potassium Tartrate results in increased abundance of antimonite] which results in increased expression of GSTO1 mRNA (PMID 32076005)
- [Antimony Potassium Tartrate results in increased abundance of antimonite] which results in increased expression of HLTF mRNA (PMID 32076005)
- [Antimony Potassium Tartrate results in increased abundance of antimonite] which results in increased expression of HMOX1 mRNA (PMID 32076005)
- [Antimony Potassium Tartrate results in increased abundance of antimonite] which results in decreased expression of HOPX mRNA (PMID 32076005)
- [Antimony Potassium Tartrate results in increased abundance of antimonite] which results in increased expression of HSPA1A mRNA (PMID 32076005)
- [Antimony Potassium Tartrate results in increased abundance of antimonite] which results in increased expression of HSPA8 mRNA (PMID 32076005)
- [Antimony Potassium Tartrate results in increased abundance of antimonite] which results in increased expression of HSPB8 mRNA (PMID 32076005)
- [Antimony Potassium Tartrate results in increased abundance of antimonite] which results in increased expression of HTATIP2 mRNA (PMID 32076005)
- [Antimony Potassium Tartrate results in increased abundance of antimonite] which results in decreased expression of ID1 mRNA (PMID 32076005)
- [Antimony Potassium Tartrate results in increased abundance of antimonite] which results in decreased expression of IKZF2 mRNA (PMID 32076005)
- [Antimony Potassium Tartrate results in increased abundance of antimonite] which results in decreased expression of IL1RN mRNA (PMID 32076005)
- [Antimony Potassium Tartrate results in increased abundance of antimonite] which results in decreased expression of IVL mRNA (PMID 32076005)
- [Antimony Potassium Tartrate results in increased abundance of antimonite] which results in decreased expression of KLF5 mRNA (PMID 32076005)
- 2-tert-butyl-9-fluoro-3,6-dihydro-7H-benz(h)imidazo(4,5-f)isoquinoline-7-one promotes the reaction [[Antimony Potassium Tartrate results in increased abundance of antimonite] which results in decreased expression of KRT1 mRNA] (PMID 32076005)
- [Antimony Potassium Tartrate results in increased abundance of antimonite] which results in decreased expression of KRT1 mRNA (PMID 32076005)
- Hydrocortisone inhibits the reaction [[Antimony Potassium Tartrate results in increased abundance of antimonite] which results in decreased expression of KRT1 mRNA] (PMID 32076005)
- U 0126 inhibits the reaction [[Antimony Potassium Tartrate results in increased abundance of antimonite] which results in decreased expression of KRT1 mRNA] (PMID 32076005)
- 2-tert-butyl-9-fluoro-3,6-dihydro-7H-benz(h)imidazo(4,5-f)isoquinoline-7-one promotes the reaction [[Antimony Potassium Tartrate results in increased abundance of antimonite] which results in decreased expression of KRT10 mRNA] (PMID 32076005)
- [Antimony Potassium Tartrate results in increased abundance of antimonite] which results in decreased expression of KRT10 mRNA (PMID 32076005)
- Hydrocortisone inhibits the reaction [[Antimony Potassium Tartrate results in increased abundance of antimonite] which results in decreased expression of KRT10 mRNA] (PMID 32076005)
- U 0126 inhibits the reaction [[Antimony Potassium Tartrate results in increased abundance of antimonite] which results in decreased expression of KRT10 mRNA] (PMID 32076005)
- [Antimony Potassium Tartrate results in increased abundance of antimonite] which results in decreased expression of LORICRIN mRNA (PMID 32076005)
- [Antimony Potassium Tartrate results in increased abundance of antimonite] which results in decreased expression of MAOA mRNA (PMID 32076005)
- [Antimony Potassium Tartrate results in increased abundance of antimonite] which results in increased expression of MAP2K1 mRNA (PMID 32076005)
- [Antimony Potassium Tartrate results in increased abundance of antimonite] which results in increased phosphorylation of MAPK1 protein (PMID 32076005)
- [Antimony Potassium Tartrate results in increased abundance of antimonite] which results in increased phosphorylation of MAPK3 protein (PMID 32076005)
- [Antimony Potassium Tartrate results in increased abundance of antimonite] which results in increased expression of MGST1 mRNA (PMID 32076005)
- RTKI cpd inhibits the reaction [antimonite results in increased expression of MMP7 mRNA] (PMID 17400267)
- [Antimony Potassium Tartrate results in increased abundance of antimonite] which results in increased expression of NFKB2 mRNA (PMID 32076005)
- [Antimony Potassium Tartrate results in increased abundance of antimonite] which results in increased expression of NQO1 mRNA (PMID 32076005)
- [Antimony Potassium Tartrate results in increased abundance of antimonite] inhibits the reaction [OSM protein results in increased phosphorylation of STAT1 protein] (PMID 32076005)
- [Antimony Potassium Tartrate results in increased abundance of antimonite] which results in decreased expression of PBX1 mRNA (PMID 32076005)
- [Antimony Potassium Tartrate results in increased abundance of antimonite] which results in decreased expression of PIK3R1 mRNA (PMID 32076005)
- [Antimony Potassium Tartrate results in increased abundance of antimonite] which results in decreased expression of PIK3R2 mRNA (PMID 32076005)
- [Antimony Potassium Tartrate results in increased abundance of antimonite] which results in increased expression of PIR mRNA (PMID 32076005)
- [Antimony Potassium Tartrate results in increased abundance of antimonite] which results in decreased expression of PITX1 mRNA (PMID 32076005)
- [Antimony Potassium Tartrate results in increased abundance of antimonite] which results in decreased expression of POLR2J2 mRNA (PMID 32076005)
- RTKI cpd inhibits the reaction [antimonite results in increased expression of PPARD mRNA] (PMID 17400267)
- [Antimony Potassium Tartrate results in increased abundance of antimonite] which results in increased expression of PRDX1 mRNA (PMID 32076005)
- [Antimony Potassium Tartrate results in increased abundance of antimonite] which results in increased expression of SERPINE1 mRNA (PMID 32076005)
- [Antimony Potassium Tartrate results in increased abundance of antimonite] which results in increased expression of SLC2A3 mRNA (PMID 32076005)
- [Antimony Potassium Tartrate results in increased abundance of antimonite] which results in increased expression of SOD1 mRNA (PMID 32076005)
- [Antimony Potassium Tartrate results in increased abundance of antimonite] which results in increased expression of SQSTM1 mRNA (PMID 32076005)
- [Antimony Potassium Tartrate results in increased abundance of antimonite] which results in increased expression of STAT1 mRNA (PMID 32076005)
- [Antimony Potassium Tartrate results in increased abundance of antimonite] which results in decreased expression of SULT1C3 mRNA (PMID 32076005)
- [Antimony Potassium Tartrate results in increased abundance of antimonite] which results in decreased expression of SULT1E1 mRNA (PMID 32076005)
- [Antimony Potassium Tartrate results in increased abundance of antimonite] which results in decreased expression of SULT2B1 mRNA (PMID 32076005)
- [Antimony Potassium Tartrate results in increased abundance of antimonite] which results in decreased expression of TGM1 mRNA (PMID 32076005)
- [Antimony Potassium Tartrate results in increased abundance of antimonite] which results in decreased expression of TP63 mRNA (PMID 32076005)
- [Antimony Potassium Tartrate results in increased abundance of antimonite] which results in decreased expression of TSC22D3 mRNA (PMID 32076005)
- [Antimony Potassium Tartrate results in increased abundance of antimonite] which results in increased expression of TXN mRNA (PMID 32076005)
- [Antimony Potassium Tartrate results in increased abundance of antimonite] which results in increased expression of TXNRD1 mRNA (PMID 32076005)
- [Antimony Potassium Tartrate results in increased abundance of antimonite] which results in increased expression of UGT1A6 mRNA (PMID 32076005)
